Reaction: 3-oxodocosanoyl-CoA + H(+) + NADPH = 3-hydroxydocosanoyl-CoA + NADP(+)
Mass and charge balanced.
Compounds:
- 3-oxodocosanoyl-CoA (MNXM1103369; chebi:71451), C43H72N7O18P3S, charge -4, SMILES CCCCCCCCCCCCCCCCCCCC(=O)CC(=O)SCCNC(=O)CCNC(=O)[C@H](O)C(C)(C)COP(=O)([O-])OP(=O)([O-])OC[C@H]1O[C@@H](N2C=NC3=C2N=CN=C3N)[C@H](O)[C@@H]1OP(=O)([O-])[O-]
- H(+) (MNXM1; mnx:PROTON), H, charge 1, SMILES [H+]
- NADPH (MNXM738702; chebi:57783), C21H26N7O17P3, charge -4, SMILES NC(=O)C1=CN([C@@H]2O[C@H](COP(=O)([O-])OP(=O)([O-])OC[C@H]3O[C@@H](N4C=NC5=C4N=CN=C5N)[C@H](OP(=O)([O-])[O-])[C@@H]3O)[C@@H](O)[C@H]2O)C=CC1
- 3-hydroxydocosanoyl-CoA (MNXM1363770; chebi:71456), C43H74N7O18P3S, charge -4, SMILES CCCCCCCCCCCCCCCCCCCC(O)CC(=O)SCCNC(=O)CCNC(=O)[C@H](O)C(C)(C)COP(=O)([O-])OP(=O)([O-])OC[C@H]1O[C@@H](N2C=NC3=C2N=CN=C3N)[C@H](O)[C@@H]1OP(=O)([O-])[O-]
- NADP(+) (MNXM5; chebi:58349), C21H25N7O17P3, charge -3, SMILES NC(=O)C1=CC=C[N+]([C@@H]2O[C@H](COP(=O)([O-])OP(=O)([O-])OC[C@H]3O[C@@H](N4C=NC5=C4N=CN=C5N)[C@H](OP(=O)([O-])[O-])[C@@H]3O)[C@@H](O)[C@H]2O)=C1

The same reaction in each source database:
- BiGG: Nicotinamide adenine dinucleotide phosphate + 3-hydroxydocosanoyl-CoA (4-) = H+ + Nicotinamide adenine dinucleotide phosphate - reduced + 3-oxodocosanoyl-CoA(4-)
- Rhea: 3-hydroxydocosanoyl-CoA + NADP(+) = 3-oxodocosanoyl-CoA + NADPH + H(+)
- VMH: h + Nicotinamide adenine dinucleotide phosphate - reduced + 3-oxodocosanoyl-CoA => Nicotinamide adenine dinucleotide phosphate + 3-hydroxydocosanoyl-CoA

Names: RE0570; very-long-chain 3-oxoacyl-CoA reductase
EC numbers: 1.1.1.330 (very-long-chain 3-oxoacyl-CoA reductase)
Source identifiers: BiGG RE0570C, Rhea 35343, VMH RE0570C
MetaNetX MNXR198509
